Regulator: dimethyloxalylglycine
Type: chemical
Organism: Homo sapiens
Identifier: CHEBI:102218

Targets:
dimethyloxalylglycine (chemical) down-regulates the activity of EGLN1 by chemical inhibition. PMID 28900510
dimethyloxalylglycine (chemical) down-regulates the activity of EGLN2 by chemical inhibition. PMID 28900510
dimethyloxalylglycine (chemical) down-regulates the activity of EGLN3 by chemical inhibition. PMID 28900510